Compound: Anthocyanidin 3-O-[2-O-(4-coumaroyl)-alpha-L-rhamnosyl-(1->6)-beta-D-glucoside]
KEGG compound C20472

Properties:
Formula: C36H35O16R2

Reactions:
UDP-glucose + Anthocyanidin 3-O-[2-O-(4-coumaroyl)-alpha-L-rhamnosyl-(1->6)-beta-D-glucoside] <=> UDP + Anthocyanidin 3-O-[2-O-(4-coumaroyl)-alpha-L-rhamnosyl-(1->6)-beta-D-glucoside] 5-O-beta-D-glucoside (R10264, EC 2.4.1.296)

Comment:
Generic compound in reaction hierarchy

Cross-references:
PubChem: 163312209
